unm_swuv18c (ZFIN:ZDB-GENE-150729-21)
Organism: Danio rerio
Type: Gene Ontology causal activity model

Annotated activities:
- ZDB-GENE-150729-21 acts causally upstream of or within digestive tract development [mutant phenotype: PMID 25824031]
- ZDB-GENE-150729-21 acts causally upstream of or within liver development [mutant phenotype: PMID 25824031]